kcnk2b (ZFIN:ZDB-GENE-051120-69)
GO-CAM causal activity model. Organism: Danio rerio.

Annotated activities:
- kcnk2b has mechanosensitive monoatomic ion channel activity [PMID 30333618]